Il17ra: innate immunity interactions
Curated in InnateDB. Organism: Mus musculus.

- Foxo1 physically interacts with Il17ra (physical interaction; Il17ra dna). electrophoretic mobility supershift assay, PMID 21532575
- Foxp1 interacts with Il17ra (physical association; Il17ra dna). chromatin immunoprecipitation assay, T cell, PMID 21532575
- Foxp1 physically interacts with Il17ra (physical interaction; Il17ra dna). electrophoretic mobility supershift assay, PMID 21532575
- Il17rd interacts with Il17ra (physical association). coimmunoprecipitation, fibroblast, embryonic fibroblast cell line, PMID 19079364; anti bait coimmunoprecipitation, fibroblast, embryo, PMID 19079364
- Nfkb2 physically interacts with Il17ra (physical interaction; Il17ra dna). chromatin immunoprecipitation assays, T cell, thymocyte, PMID 16498412
- Rela physically interacts with Il17ra (physical interaction; Il17ra dna). chromatin immunoprecipitation assays, T cell, thymocyte, PMID 16498412
- Relb physically interacts with Il17ra (physical interaction; Il17ra dna). chromatin immunoprecipitation assays, T cell, thymocyte, PMID 16498412
- TRAF6 physically interacts with Il17ra (physical interaction). anti tag coimmunoprecipitation, kidney cell line, PMID 17035243
- Traf3ip2 interacts with Il17ra (physical association). pull down, PMID 17035243; anti tag coimmunoprecipitation, epithelial cell, cervical cancer cell line, PMID 22045852; affinity chromatography technology, PMID 22045852
- Traf3ip2 physically interacts with Il17ra (physical interaction). surface plasmon resonance, PMID 22045852; pull down, PMID 22045852